Automatic matches of the figure's words to Homo sapiens gene names (unchecked): PTEN, CIT, MTOR

Caption: The PI3K/Akt/mTOR pathway regulates central carbon metabolism. (A) PI3K/Akt/mTOR pathway. Signaling through the PI3K/Akt/mTOR pathway begins with the activation of RTKs in response to growth factors, leading to auto-phosphorylation on tyrosine residues and trans-phosphorylation of adaptor proteins. The PI3K is responsible for the production of 3-phosphoinositide lipid second messengers, including PIP3, which contributes to the activation of many downstream targets, such as PDK1 and mTORC2. Both PDK1 and mTORC2 activate, through phosphorylation in different sites, the serine-threonine protein kinase Akt. Akt regulates multiple functions including cellular metabolism, by promoting cell growth and proliferation through the activation of mTORC1, which also enhances the transcriptional activity of HIF-1α. Dashed lines represent the negative regulation of the PI3K/Akt/mTOR pathway by the action of mTORC1 feedback mechanism. (B) The metabolic network with the main reactions of glucose metabolism. A schematic representation of the glucose metabolism network, using the SBGN notation (LeNovere:2009]), is presented. The main pathways involved in the glucose metabolism are considered: glycolysis, PPP, the glycogen synthesis and degradation, lactate, and MPM branches. The metabolic targets regulated by PI3K/Akt/mTOR pathway are represented on the network: the PI3K/Akt/mTOR direct regulation is presented in yellow; the PI3K/Akt/mTOR indirect regulation (via HIF-1α) is presented in pink; the PI3K/Akt/mTOR direct and indirect regulation is presented in orange. All the PI3K/Akt/mTOR direct and indirect targets considered here are positively regulated, with the only exception of the MPM. Allosteric regulators (modifiers), activators (+), or inhibitors (−), are depicted in red. Metabolites – ADP, adenosine diphosphate; AMP, Adenosine Monophosphate; ATP, Adenosine Triphosphate; BPG, 1,3-bisphosphoglycerate; DHAP, dihydroxyacetone phosphate; E4P, erythrose-4-phosphate; F6P, fructose-6-phosphate; F16P, fructose-1,6-bisphosphate; G1P, glucose-1-phosphate; G6P, glucose-6-phosphate; GAP, glyceraldehyde-3-phosphate; GLC_c, cytoplasmic glucose; GLC_e, extracellular glucose; GLY, glycogen; LAC, lactate; NAD, nicotinamide adenine dinucleotides; NADH, nicotinamide adenine dinucleotides; NADP, nicotinamide adenine dinucleotide phosphate; NADPH, nicotinamide adenine dinucleotide phosphate; Pi, inorganic phosphate; PEP, phosphoenolpyruvate; PG2, 2-phosphoglycerate; PG3, 3-phosphoglycerate; PGN, 6-phosphogluconolactone; PRPP, phosphoribosylpyrophosphate; PYR, pyruvate; R5P, Ribose-5-phosphate; RU5P, ribulose-5-phosphate; X5P, xylulose-5-phosphate; S7P, sedoheptulose-7-phosphate; reactions – AK, adenylate Kinase; ATPase, ATP hydrolysis; DHase, NADH oxidation; DPHase, NADPH oxidation; ENO, Enolase; G6PDH, glucose-6-P dehydrogenase; GAPDH, glyceraldehyde dehydrogenase; GLUT, glucose transporter; GPa, glycogen phosphorylase A; GPb, glycogen phosphorylase b; GS, Glycogen synthase; FBA, fructose-6-P aldolase; HK, Hexokinase; LDH, lactate dehydrogenase; MPM, mitocondrial pyruvate metabolism; PFK, phosphofructo-kinase; PGDH, phoshogluconolactone dehydrogenase; PGI, phosphoglucoisomerase; PGK, phosphoglycerate kinase; PGLM, phosphoglucomutase; PGYM, 3-phosphoglycerate mutase; PK, pyruvate kinase; PRPPS, phosphoribosylpyrophosphate synthetase; R5PI, ribose-5-P isomerase; RUPE, ribulose-phosphate-3 epimerase; TAL, transaldolase; TKL, transketolase, reaction I; TKL2, transketolase, reaction II; TPI, triose-phosphate isomerase.
Paper: Computational Modeling of the Metabolic States Regulated by the Kinase Akt. Ettore Mosca, et al. Front Physiol. 2012;3:418. PMC3502886, Figure 1
Pathway figure: PI3K/Akt/mTOR pathway regulates central carbon metabolism
